Gucy2d (MGI:MGI:106030)
Organism: Mus musculus
Type: Gene Ontology causal activity model

Annotated activities:
- Gucy2d has guanylate cyclase activity [sequence orthology: GO_REF:0000008]